Text mining of the figure suggests these Homo sapiens genes: ACTN2, PPP1CC, ARHGEF7, OPHN1, PRKCA, KALRN, PPP1R9B, PPP1R9A, RAC1, CDC42, RHOA, CDC42BPA, ROCK1, PFN2, DSTN, CFL1, DBN1
Text mining of the figure suggests these Mus musculus genes: Actn2, Ppp1cc, Arhgef7, Ophn1, Prkca, Kalrn, Ppp1r9b, Ppp1r9a, Rac1, Cdc42, Rhoa, Cdc42bpa, Rock1, Pfn2, Dstn, Cfl1, Dbn1

Caption: Diagram depicting molecules involved in actin cytoskeletal regulation mediated by NMDA signaling pathways and having altered mRNA expression in bipolar disorder. Green represents increased mRNA expression, red represents decreased expression and no color represents no significant expression change. The diagram was generated using Ingenuity Pathway Analysis using data from the qRT-PCR study (double circles, McLean 75 cohort) and microarray data obtained from the DLPFC of bipolar disorder subjects in the McLean 66 cohort. Interestingly, mRNA expression levels of CDC42 and KALRN were unchanged in contrast to a previous report (). However, CDC42BPA (CDC42 binding protein kinase alpha (DMPK-like)) mRNA expression was increased. CDC42BPA is a CDC42 effector protein involved in the reorganization of the actin cytoskeleton (). DLGAP2 (Discs, large (Drosophila) homolog-associated protein 2) is a post-synaptic scaffolding protein involved in the regulation of NMDA receptors and dendritic spines (). NEFL (neurofilament, light polypeptide) is a post-synaptic structural protein which regulates the surface expression and function of NMDA receptors (; ). PTK2B (protein tyrosine kinase 2 beta) is involved in the regulation of NMDA receptor activity ().
Paper: Altered prefrontal cortical MARCKS and PPP1R9A mRNA expression in schizophrenia and bipolar disorder. Glenn T. Konopaske, et al. Schizophr Res. ;164(0):100-108. PMC4409526, F4
Pathway figure: Diagram depicting molecules involved in actin cytoskeletal regulation mediated by NMDA signaling pathways and having altered mRNA expression in bipolar disorder
